LPS lipid A biosynthesis in Escherichia coli O17:K52:H18 (strain UMN026 / ExPEC)

Class: Bacterial outer membrane biogenesis

Member: Bifunctional protein GlmU, gene glmU (ECUMN_4260), UniProt B7NF46, EC 2.7.7.23, 2.3.1.157
  alpha-D-glucosamine 1-phosphate + acetyl-CoA = N-acetyl-alpha-D-glucosamine 1-phosphate + CoA + H(+) [RHEA:13725]
  N-acetyl-alpha-D-glucosamine 1-phosphate + UTP + H(+) = UDP-N-acetyl-alpha-D-glucosamine + diphosphate [RHEA:13509]
  Cofactors: Mg(2+)
  Location: Cytoplasm
  Evidence for the pathway: by sequence model
